Sfrp4
Organism: Mus musculus
Protein name: Secreted frizzled-related sequence protein 4

Receptors in cell-cell communication lists:
1. Fzd2 (Frizzled-2): listed by Yuzwa 2016
2. Q8BQD1: listed by OmniPath ligrecextra; inhibition
3. Wnt1 (Proto-oncogene Wnt-1): listed by OmniPath ligrecextra; inhibition
4. Wnt10a (Protein Wnt-10a): listed by OmniPath ligrecextra; inhibition
5. Wnt10b (Protein Wnt-10b): listed by OmniPath ligrecextra; inhibition
6. Wnt16 (Protein Wnt-16): listed by OmniPath ligrecextra; inhibition
7. Wnt2 (Protein Wnt-2): listed by OmniPath ligrecextra; inhibition
8. Wnt2b (Protein Wnt-2b): listed by OmniPath ligrecextra; inhibition
9. Wnt3 (Proto-oncogene Wnt-3): listed by OmniPath ligrecextra; inhibition
10. Wnt3a (Protein Wnt-3a): listed by OmniPath ligrecextra; inhibition
11. Wnt4 (Protein Wnt-4): listed by OmniPath ligrecextra; inhibition
12. Wnt6 (Protein Wnt-6): listed by OmniPath ligrecextra; inhibition
13. Wnt7a (Protein Wnt-7a): listed by OmniPath ligrecextra; inhibition; PMID 18567805
14. Wnt7b (Protein Wnt-7b): listed by OmniPath ligrecextra; inhibition
15. Wnt8a (Protein Wnt-8a): listed by OmniPath ligrecextra; inhibition
16. Wnt9a (Protein Wnt-9a): listed by OmniPath ligrecextra; inhibition
17. Wnt9b (Protein Wnt-9b): listed by OmniPath ligrecextra; inhibition